Proposed model of the intracellular signals necessary for the GLP-1R activation-mediated suppression of food intake
Hindbrain GLP-1 receptor-mediated suppression of food intake requires a PI3K-dependent decrease in phosphorylation of membrane-bound Akt. Laura E. Rupprecht, et al. Am J Physiol Endocrinol Metab. 2013 Sep 15;305(6):E751-E759. PMC3761195, F6

Proposed model of the intracellular signals necessary for the GLP-1R activation-mediated suppression of food intake. Our previous work established that activation of hindbrain GLP-1R results in a cAMP-dependent increase in PKA activity, which in turn increases P42/44 MAPK phosphorylation and decreases AMPK activation. Based on the present findings, we hypothesize that cAMP-dependent activation of PKA increases phosphorylation of PI3K, allowing for the phosphatidylinositol (,,)-trisphosphate (PIP3)-dependent translocation of Akt to the plasma membrane and subsequent reduction of Akt phosphorylation at Ser473. We predict that the activation of AMPK and Akt converge on the mammalian target of rapamycin (mTOR)/cAMP response element-binding protein (CREB) pathway and forkhead box O (FOXO), resulting in protein synthesis that may drive the long-lasting effects of GLP-1R-mediated food intake suppression. Dashed lines indicate putative signaling pathways relevant for the control of GLP-1R activation-induced reduction of food intake and body weight. PIP2, phosphatidylinositol (,)-bisphosphate.
